# 7-Deoxyloganetic alcohol
KEGG compound C22014

Properties
Formula: C10H16O3
Exact mass: 184.1099
Mol weight: 184.23

Reactions
cis-trans-Nepetalactol + [Reduced NADPH---hemoprotein reductase] + Oxygen <=> 7-Deoxyloganetic alcohol + [Oxidized NADPH---hemoprotein reductase] + H2O (R12231, EC 1.14.14.161)
7-Deoxyloganetic alcohol + [Reduced NADPH---hemoprotein reductase] + Oxygen <=> Iridotrial + [Oxidized NADPH---hemoprotein reductase] + 2 H2O (R12253, EC 1.14.14.161)

Pathways
Monoterpenoid biosynthesis (map00902)
Metabolic pathways (map01100)
Biosynthesis of secondary metabolites (map01110)

Cross-references
PubChem: 384585074
